Effects of siRNAs on silencing viral genes at the post‐transcriptional level in COVID‐19
Lessons from SARS and MERS remind us of the possible therapeutic effects of implementing a siRNA strategy to target COVID‐19: Shoot the messenger!. Solomon Habtemariam, et al. J Cell Mol Med. 2020 Sep;24(17):10267-10269. PMC7405483, FIGURE 1

Potential effects of siRNAs on silencing viral genes at the post‐transcriptional level in COVID‐19. Coronaviruses enter the cell via the endosomal pathway exploiting autophagy or the non‐endosomal pathway, both leading to the release of the nucleocapsid into the cytoplasm. Replication of genomic RNA takes place in double‐membrane vesicles (DMVs) shielded from host immune responses, where the translation of ORF1a/b into the replicase polyprotein 1a (pp1a) and pp1ab will take place. Papain‐like proteases (PLpro) and 3C‐like protease (3CLpro) cleave pp1a and pp1ab to produce non‐structural proteins (nsp), including replicases (RNA‐dependent RNA polymerases) and helicases. The positive‐strand genomic RNA is transcribed to form a negative‐strand template for the synthesis of new genomic RNAs and subgenomic negative‐strand templates. mRNA is synthesized and translated into producing the structural and accessory viral proteins. siRNAs can potentially silence genes at post‐transcriptional level, degrading mRNA and blocking its translation. (adapted after Zumla et al)
